Automatic matches of the figure's words to Homo sapiens gene names (unchecked): ADM, PIK3CB, IL17RA, AKT1, IL17A, PIK3CA, PIK3CD, PIK3CG, PIK3R3, PIK3R4, PIK3R5, PIK3R6, PIK3R1, PIK3R2, AKT2, AKT3, SPACA9, SPG21

Caption: Tumor-derived ADM induces mast cell degranulation via PI3K-AKT signaling pathway activation. These activated mast cells exert a protumorigenic effect by releasing IL-17A, which promotes GC progression
Paper: Degranulation of mast cells induced by gastric cancer-derived adrenomedullin prompts gastric cancer progression. Yi-pin Lv, et al. Cell Death Dis. 2018 Oct;9(10):1034. PMC6180028, F7
Pathway figure: Degranulation of mast cells induced by gastric cancer-derived adrenomedullin prompts gastric cancer progression
